HIV Nef to TNF-NFKB signaling pathway
KEGG network element N00442, Homo sapiens
Type: Pathogen

Definition:
Nef -> (RIPK1+TRADD+TRAF2/5) -> (TAB1/2/3+TAK1) -> IKK -> NFKBIA -> NFKB

Steps:
Step 1: Nef (nef) activates (RIPK1+TRADD+TRAF2/5) (RIPK1+TRADD+(TRAF2, TRAF5)).
Step 2: (RIPK1+TRADD+TRAF2/5) activates (TAB1/2/3+TAK1) ((TAB1, TAB2, TAB3)+MAP3K7).
Step 3: (TAB1/2/3+TAK1) activates IKK (CHUK+IKBKB+IKBKG).
Step 4: IKK acts upstream of NFKBIA.
Step 5: NFKBIA acts upstream of NFKB (NFKB1+RELA).

Perturbants:
K22891 (Nef)  nef; HIV-1 protein Nef

Genes:
RIPK1; receptor interacting serine/threonine kinase 1 (GeneID 8737)
TRADD; TNFRSF1A associated via death domain (GeneID 8717)
TRAF2; TNF receptor associated factor 2 (GeneID 7186)
TRAF5; TNF receptor associated factor 5 (GeneID 7188)
TAB1; TGF-beta activated kinase 1 (MAP3K7) binding protein 1 (GeneID 10454)
TAB2; TGF-beta activated kinase 1 (MAP3K7) binding protein 2 (GeneID 23118)
TAB3; TGF-beta activated kinase 1 (MAP3K7) binding protein 3 (GeneID 257397)
MAP3K7; mitogen-activated protein kinase kinase kinase 7 (GeneID 6885)
CHUK; conserved helix-loop-helix ubiquitous kinase (GeneID 1147)
IKBKB; inhibitor of nuclear factor kappa B kinase subunit beta (GeneID 3551)
IKBKG; inhibitor of nuclear factor kappa B kinase subunit gamma (GeneID 8517)
NFKBIA; NFKB inhibitor alpha (GeneID 4792)
NFKB1; nuclear factor kappa B subunit 1 (GeneID 4790)
RELA; RELA proto-oncogene, NF-kB subunit (GeneID 5970)

Network maps:
TNF signaling (nt06516)
Human immunodeficiency virus 1 (HIV-1) (nt06161)

Pathways:
Human immunodeficiency virus 1 infection (hsa05170)

Diseases:
HIV infection (H01563)

References:
Pasquereau S et al. Targeting TNF and TNF Receptor Pathway in HIV-1 Infection: from Immune Activation to Viral Reservoirs. Viruses 9:64 (2017) doi:10.3390/v9040064
Khan KA et al. HIV-1 Nef interacts with HCV Core, recruits TRAF2, TRAF5 and TRAF6, and stimulates HIV-1 replication in macrophages. J Innate Immun 5:639-56 (2013) doi:10.1159/000350517
